EC 2.7.1.100, S-methyl-5-thioribose kinase (SABIO-RK enzyme)
Other names: ATP:S-methyl-5-thio-D-ribose 1-phosphotransferase; 5-methylthioribose kinase (phosphorylating); methylthioribose kinase; 5-methylthioribose kinase; ATP:S5-methyl-5-thio-D-ribose 1-phosphotransferase
Class: Transferases > Transferring phosphorous-containing groups > Phosphotransferases with an alcohol group as acceptor

Reactions measured:
- ATP + 5-Methylthio-D-ribose <-> ADP + 5-Methylthio-D-ribose 1-phosphate